Organism: Homo sapiens
Source: PhosphoSitePlus regulatory sites

Modified sites with a known effect (5):
- S411 phosphorylation: SQRQPRTsPSCAFRS | function: molecular association, regulation | note: interaction with putative  unknown substrates or regulators | PMID 30089874
- S429 phosphorylation: KGHPRAVsQPFRLSS | function: phosphorylation | process: cell cycle regulation | note: induces phosphorylation of its substrates by inhibiting its activity | PMID 31722221
- S453 phosphorylation: KTSKMALsPSATAKR | function: molecular association, regulation | note: interaction with putative  unknown substrates or regulators | PMID 30089874
- S484 phosphorylation: INSRLASsLGNLNAA | process: cell cycle regulation; autophagy, induced | PMID 33090408
- S549 phosphorylation: SNGGNLNsPPGPHSA | function: molecular association, regulation | note: interaction with putative  unknown substrates or regulators | PMID 30089874

Protein: CDC14A (cell division cycle 14A)
Protein type: EC 3.1.3.16; EC 3.1.3.48; Motility/polarity/chemotaxis; PHOSPHATASE; Protein phosphatase, dual-specificity
UniProt: Q9UNH5
